Central role for Ras-MAPK signaling in habituation learning
Habituation Learning is a Widely Affected Mechanism in Drosophila Models of Intellectual Disability and Autism Spectrum Disorders. Michaela Fenckova, et al. Biol Psychiatry. ;86(4):294-305. PMC7053436, F5

(A) Highly connected communities identified by unbiased community clustering, colored by their functional proximity (). Red circles and gene names highlight nodes representing “habituation deficient” genes. For complete list of communities and genes see . (B) Nodes connecting four communities from the central module represent the core components of Ras-MAPK signaling. (C) Schematic representation of Ras-MAPK signaling and associated mechanisms in ID disorders called ‘Rasopathies’. (D) Increasing Ras signaling by inducing either loss of function of negative Ras regulators (left side of pathway scheme) or by constitutively activating Ras (right side) disrupts habituation learning. Left: Defective habituation upon neuron-specific knockdown of negative Ras regulators, Nf1 (2xGMR-wIR/+; Nf1-RNAivdrc35877/elav-Gal4, UAS-Dicer-2, N=72, in red) and Spred (2xGMR-wIR/+; Spred-RNAivdrc18024/elav-Gal4, UAS-Dicer-2, N=73, in red), compared to their corresponding genetic background controls (2xGMR-wIR/+; elav-Gal4, UAS-Dicer-2/+. N: 55, 20, in gray). *** padj<0.001, based on lm analysis and FDR correction in the screen (see ). Right: Defects in habituation learning in a heterozygous, constitutively active Ras mutant (Ras1R68Q/+, N=55, in green) compared to its genetic background control (N=43 in gray), and upon neuron-specific expression of Ras1R68Q (elav>Ras1R68Q: UAS-Ras1R68Q/2xGMR-wIR; elav-Gal4, UAS-Dicer-2/+, N=52, in green) compared to its genetic background control (2xGMR-wIR/+; elav-Gal4, UAS-Dicer-2/+, N=34, in gray). *** p<0.001, based on lm analysis. Data presented as Mean TTC ± SEM.

Possible Homo sapiens genes, matched automatically to the figure's text: BRAF, GLI2, POGZ, ADK, PRPS1, HRAS, KRAS, MANBA, EHMT1, CACNA1G, RNASEH2A, NRXN1, ARX, PACS1, ZEB2, AP1S2, LAMA1, LAMA2, WAC, AP1S1, EIF2AK3, ARHGEF6, CC2D2A, DLG3, GRIK2, DMPK, CASK, SHANK3, COG7, PTPN11, RALGDS, PTEN, COX10, ERCC2, ATRX, TSC1, NF1
